One subsystem of iEcSMS35_1347, a genome-scale metabolic model of Escherichia coli SMS-3-5: 41 reactions and 40 genes.

- S-Adenosyl-L-methionine + H+ => S-Adenosylmethioninamine + CO2 in the cytosol. Adenosylmethionine decarboxylase (EC 4.1.1.50), encoded by speD [EcSMS35_0130]. Rhea 15982, 15983; KEGG R00178; MetaNetX MNXR95455.
- 1,5-Diaminopentane + S-Adenosylmethioninamine => 5-Methylthioadenosine + H+ + N-3-aminopropyl-1,5-diaminopentane in the cytosol. Aminopropylcadaverine synthase (EC 2.5.1.16), encoded by speE [EcSMS35_0131]. Rhea 33387, 33389; KEGG R08359; MetaNetX MNXR95867.
- 5-Methylthioadenosine + H2O => 5-Methylthio-D-ribose + Adenine in the cytosol. Methylthioadenosine nucleosidase (EC 3.2.2.9, 3.2.2.16), encoded by mtnN [EcSMS35_0171]. Rhea 13620, 13619; KEGG R01401; MetaNetX MNXR101744.
- S-Adenosylmethioninamine + Putrescine => 5-Methylthioadenosine + H+ + Spermidine in the cytosol. Spermidine synthase (EC 2.5.1.16), encoded by speE [EcSMS35_0131]. Rhea 12724, 12721; KEGG R01920; MetaNetX MNXR95860.
- ATP + Reduced glutathione + Spermidine => ADP + Glutathionylspermidine + H+ + Phosphate in the cytosol. Glutathionylspermidine synthetase (EC 6.3.1.8, 6.3.1.9), encoded by gsp [EcSMS35_3274]. Rhea 21272, 21273; KEGG R01917; MetaNetX MNXR100438.
- Glutathionylspermidine + H2O => Reduced glutathione + Spermidine in the cytosol. Glutathionylspermidine amidase (EC 3.5.1.-, 3.5.1.78), encoded by gsp [EcSMS35_3274]. Rhea 17175, 17173; KEGG R01918; MetaNetX MNXR100437.
- Acetyl-CoA + Spermidine => CoA + H+ + N8-Acetylspermidine in the cytosol. Spermidine acetyltransferase (N8) (EC 2.6.1.29, 2.3.1.57), encoded by speG [EcSMS35_1616]. Rhea 28272, 28273; MetaNetX MNXR104492.
- Acetyl-CoA + Spermidine => N1-Acetylspermidine + CoA + H+ in the cytosol. Spermidine acetyltransferase (EC 2.3.1.57), encoded by speG [EcSMS35_1616]. Rhea 28153, 28151; MetaNetX MNXR104491.
- N2-Acetyl-L-ornithine + H2O => Acetate + Ornithine in the cytosol. Acetylornithine deacetylase (EC 3.5.1.16, 3.5.1.14), encoded by argE [EcSMS35_4404]. Rhea 15941, 15942; KEGG R00669; MetaNetX MNXR95377.
- Carbamoyl phosphate + Ornithine <=> L-Citrulline + H+ + Phosphate in the cytosol. Ornithine carbamoyltransferase (EC 2.1.3.3), encoded by argF [EcSMS35_4734]. Rhea 19514, 19516; KEGG R01398; MetaNetX MNXR102137.
- L-Aspartate + ATP + L-Citrulline => AMP + N(omega)-(L-Arginino)succinate + H+ + Diphosphate in the cytosol. Argininosuccinate synthase (EC 6.3.4.5), encoded by argG [EcSMS35_3468]. Rhea 10933, 10935; KEGG R01954; MetaNetX MNXR138060.
- N(omega)-(L-Arginino)succinate <=> L-Arginine + Fumarate in the cytosol. Argininosuccinate lyase (EC 4.3.2.1), encoded by argH [EcSMS35_4407]. Rhea 24021, 24020; KEGG R01086; MetaNetX MNXR138059.
- L-Arginine + H+ => Agmatine + CO2 in the cytosol. Arginine decarboxylase (EC 4.1.1.19), encoded by adiA [EcSMS35_4583]. Rhea 17641, 17642; KEGG R00566; MetaNetX MNXR95940.
- Agmatine + H2O => Putrescine + Urea in the cytosol. Agmatinase (EC 3.5.3.11), encoded by speB [EcSMS35_3079]. Rhea 13929, 13931; KEGG R01157; MetaNetX MNXR95554.
- 2-Oxoglutarate + Putrescine => 4-Aminobutanal + L-Glutamate in the cytosol. Putrescine Transaminase (EC 2.6.1.29, 2.6.1.82), encoded by ygjG [EcSMS35_3367]. Rhea 23817, 23819; KEGG R01155; MetaNetX MNXR103337.
- 4-Aminobutanal + H2O + NAD+ => 4-Aminobutanoate + 2 H+ + NADH in the cytosol. Aminobutyraldehyde dehydrogenase (EC 1.2.1.19, 1.2.1.3, 1.2.1.-), encoded by ydcW [EcSMS35_1729]. Rhea 19108, 19105; KEGG R02549; MetaNetX MNXR95191.
- 4-Aminobutanoate + 2-Oxoglutarate => L-Glutamate + Succinic semialdehyde in the cytosol. 4-aminobutyrate transaminase (EC 2.6.1.19), encoded by gabT2 [EcSMS35_2782] or gabT1 [EcSMS35_1820]. Rhea 23353, 23352; KEGG R01648; MetaNetX MNXR95186.
- N2-Acetyl-L-ornithine + 2-Oxoglutarate <=> N-Acetyl-L-glutamate 5-semialdehyde + L-Glutamate in the cytosol. Acetylornithine transaminase (EC 2.6.1.11), encoded by astC [EcSMS35_1443] or argD [EcSMS35_3641]. Rhea 18051, 18050; KEGG R02283; MetaNetX MNXR95388.
- N-Acetyl-L-glutamate 5-semialdehyde + NADP+ + Phosphate <=> N-Acetyl-L-glutamyl 5-phosphate + H+ + NADPH in the cytosol. N-acetyl-g-glutamyl-phosphate reductase (EC 1.2.1.38), encoded by argC [EcSMS35_4405]. Rhea 21590, 21591; KEGG R03443; MetaNetX MNXR95530.
- N-Acetyl-L-glutamate 5-semialdehyde + H2O => Acetate + L-Glutamate 5-semialdehyde in the cytosol. N-acetylornithine deacetylase, encoded by argE [EcSMS35_4404]. Rhea 30505, 30503; MetaNetX MNXR101860.
- L-Glutamate 5-semialdehyde => 1-Pyrroline-5-carboxylate + H2O + H+ in the cytosol. L-glutamate 5-semialdehyde dehydratase (spontaneous), spontaneous (no gene). Rhea 28237, 28234; KEGG R03314; MetaNetX MNXR99897.
- 1-Pyrroline-5-carboxylate + 2 H2O + NAD+ => L-Glutamate + H+ + NADH in the cytosol. 1-pyrroline-5-carboxylate dehydrogenase (EC 1.5.1.12, 1.2.1.88), encoded by putA [EcSMS35_2111]. Rhea 16417, 16418; KEGG R00707; MetaNetX MNXR102301.
- Acetyl-CoA + L-Glutamate => N-Acetyl-L-glutamate + CoA + H+ in the cytosol. N-acetylglutamate synthase (EC 2.3.1.1), encoded by argA [EcSMS35_2965]. Rhea 24295, 24292; KEGG R00259; MetaNetX MNXR95259.
- N-Acetyl-L-glutamate + ATP => N-Acetyl-L-glutamyl 5-phosphate + ADP in the cytosol. Acetylglutamate kinase (EC 2.7.2.8), encoded by argB [EcSMS35_4406]. Rhea 14632, 14631; KEGG R02649; MetaNetX MNXR95256.
- ATP + L-Glutamate => ADP + L-Glutamate 5-phosphate in the cytosol. Glutamate 5-kinase (EC 2.7.2.11), encoded by proB [EcSMS35_0296]. Rhea 14878, 14880; KEGG R00239; MetaNetX MNXR100277.
- L-Glutamate 5-phosphate + H+ + NADPH => L-Glutamate 5-semialdehyde + NADP+ + Phosphate in the cytosol. Glutamate-5-semialdehyde dehydrogenase (EC 1.2.1.41), encoded by proA [EcSMS35_0297]. Rhea 19541, 19543; KEGG R03313; MetaNetX MNXR99896.
- 2-keto-4-methylthiobutyrate + L-Glutamate => 2-Oxoglutarate + L-Methionine in the cytosol. 2-keto-4-methylthiobutyrate transamination (EC 2.6.1.57, 2.6.1.5), encoded by tyrB [EcSMS35_4515]. Rhea 25799, 25797; KEGG R07396; MetaNetX MNXR95923.
- 2-Oxoglutarate + N2-Succinyl-L-ornithine => L-Glutamate + N2-Succinyl-L-glutamate 5-semialdehyde in the cytosol. Succinylornithine transaminase (EC 2.6.1.81), encoded by astC [EcSMS35_1443]. Rhea 16954, 16953; KEGG R04217; MetaNetX MNXR104477.
- H2O + NAD+ + N2-Succinyl-L-glutamate 5-semialdehyde => 2 H+ + NADH + N2-Succinyl-L-glutamate in the cytosol. Succinylglutamic semialdehyde dehydrogenase (EC 1.2.1.71), encoded by astD [EcSMS35_1445]. Rhea 10813, 10812; KEGG R05049; MetaNetX MNXR104368.
- H2O + N2-Succinyl-L-glutamate => L-Glutamate + Succinate in the cytosol. Succinylglutamate desuccinylase (EC 3.5.1.96), encoded by astE [EcSMS35_1447]. Rhea 15170, 15172; KEGG R00411; MetaNetX MNXR104362.
- 1-Pyrroline-5-carboxylate + 2 H+ + NADPH => NADP+ + L-Proline in the cytosol. Pyrroline-5-carboxylate reductase (EC 1.5.1.2), encoded by proC [EcSMS35_0416]. Rhea 14111, 14112; KEGG R01251; MetaNetX MNXR102302.
- FAD + L-Proline => 1-Pyrroline-5-carboxylate + FADH2 + H+ in the cytosol. Proline dehydrogenase (EC 1.5.-.-, 1.5.99.8), encoded by putA [EcSMS35_2111]. Rhea 26124, 26127; KEGG R10507; MetaNetX MNXR103187.
- H+ + NADH + Succinic semialdehyde <=> Gamma-hydroxybutyrate + NAD+ in the cytosol. Gamma-hydroxybutyrate dehydrogenase (NADH) (EC 1.1.1.61), encoded by EcSMS35_4267. Rhea 23948, 23950; KEGG R01644; MetaNetX MNXR100140.
- H2O + NAD+ + Succinic semialdehyde => 2 H+ + NADH + Succinate in the cytosol. Succinate-semialdehyde dehydrogenase (NAD) (EC 1.2.1.16, 1.2.1.24), encoded by EcSMS35_1647. Rhea 13218, 13219; KEGG R00713; MetaNetX MNXR104540.
- H2O + NADP+ + Succinic semialdehyde => 2 H+ + NADPH + Succinate in the cytosol. Succinate-semialdehyde dehydrogenase (NADP) (EC 1.2.1.79, 1.2.1.16), encoded by gabD [EcSMS35_2781] or EcSMS35_1647. Rhea 13216, 13215; KEGG R00714; MetaNetX MNXR104541.
- L-Arginine + Succinyl-CoA => CoA + H+ + N2-Succinyl-L-arginine in the cytosol. Arginine succinyltransferase (EC 2.3.1.109), encoded by astA [EcSMS35_1444]. Rhea 15185, 15187; KEGG R00832; MetaNetX MNXR96115.
- 2 H2O + 2 H+ + N2-Succinyl-L-arginine => CO2 + 2 Ammonium + N2-Succinyl-L-ornithine in the cytosol. Succinylarginine dihydrolase (EC 3.5.3.23), encoded by astB [EcSMS35_1446]. Rhea 19534, 19535; KEGG R04189; MetaNetX MNXR104239.
- H+ + Ornithine => CO2 + Putrescine in the cytosol. Ornithine Decarboxylase (EC 4.1.1.17), encoded by speC [EcSMS35_3109]. Rhea 22964, 22967; KEGG R00670; MetaNetX MNXR102209.
- H2O + L-Prolinylglycine => Glycine + L-Proline in the cytosol. Aminopeptidase (pro-gly), encoded by pepA [EcSMS35_4740] or pepD [EcSMS35_0291] or pepB [EcSMS35_2675] or pepN [EcSMS35_2187]. Rhea 28802, 28799; MetaNetX MNXR95829.
- L-Arginine + H+ => Agmatine + CO2 in the periplasm. Arginine decarboxylase (EC 4.1.1.19), encoded by speA [EcSMS35_3081]. Rhea 17641, 17642; KEGG R00566; MetaNetX MNXR95940.
- 2 ATP + L-Glutamine + H2O + Bicarbonate => 2 ADP + Carbamoyl phosphate + L-Glutamate + 2 H+ + Phosphate in the cytosol. Carbamoyl-phosphate synthase (glutamine-hydrolysing) (EC 6.3.5.5), encoded by carA [EcSMS35_0032] and carB [EcSMS35_0033]. Rhea 18635, 18633; KEGG R00575; MetaNetX MNXR96485.

Genes: gabT2, gabT1, ydcW, astC, argD, argB, argA, speD, argE, speB, argC, pepA, pepD, pepB, pepN, speE, adiA, speA, argH, argG, carA, carB, astA, proA, EcSMS35_4267, proB, gsp, mtnN, putA, proC, argF, speC, ygjG, astB, speG, EcSMS35_1647, gabD, astE, astD, tyrB

Subsystem: Arginine and Proline Metabolism